RD26 regulon
Arabidopsis thaliana, ATRM (Arabidopsis Transcriptional Regulatory Map)

Regulator gene: AT4G27410, NAC (No Apical Meristem) domain transcriptional regulator superfamily protein

Activated targets (2):
- RD20 (AT2G33380), Caleosin-related family protein: PMID 16284313, 15341629
- ERD1 (AT5G51070), Clp ATPase: PMID 19126699
